Pathway figure: Schematic highlighting the signaling cascades that are dependent on erbB4 in MPNSTs
Paper: ErbB4 promotes malignant peripheral nerve sheath tumor pathogenesis via Ras-independent mechanisms. Jody Fromm Longo, et al. Cell Commun Signal. 2019;17:74. PMC6621970, F10
Candidate Homo sapiens genes, from OCR of the figure and alias matching: ERBB4, NRG1, SOS1, GRB2, STAT3, MTOR, RAF1

Caption: Schematic highlighting the signaling cascades that are dependent on erbB4 in MPNSTs. The STAT3/5 and PI3K pathway is positively regulated by erbB4 in a NRG1β-dependent manner. Kinases validated experimentally are demarcated with an asterisk
